(S)-2-hydroxypropyl-CoM:2-mercaptoethanesulfonate lyase (epoxyalkane-ring-forming)
KEGG reaction R05762

## Equation
(S)-2-Hydroxypropyl-CoM <=> (S)-1,2-Epoxypropane + Coenzyme M

## Compounds
  Coenzyme M (C03576, C2H6O3S2)
  (S)-2-Hydroxypropyl-CoM (C11498, C5H12O4S2)
  (S)-1,2-Epoxypropane (C11507, C3H6O)

## Substrate-product pairs
  Coenzyme M / (S)-2-Hydroxypropyl-CoM (RC00069)
  (S)-2-Hydroxypropyl-CoM / (S)-1,2-Epoxypropane (RC01464)

## Enzymes
  2-hydroxypropyl-CoM lyase (EC 4.4.1.23)

## Comment
  (R)-form (see R05761)

## Cross-references
  RHEA: 20907
